EC 5.3.3.10: 5-carboxymethyl-2-hydroxymuconate Delta-isomerase

Other names: 5-carboxymethyl-2-hydroxymuconic acid isomerase; CHM isomerase
Class: Isomerases (EC 5.-.-.-) > Intramolecular oxidoreductases (EC 5.3.-.-) > Transposing C=C bonds (EC 5.3.3.-)
Reaction catalysed:
- (2E,4Z)-5-hydroxypenta-2,4-diene-1,2,5-tricarboxylate = (3E,5R)-5-carboxy-2-oxohept-3-enedioate
Rhea reactions: (2E,4Z)-5-hydroxypenta-2,4-diene-1,2,5-tricarboxylate = (3E,5R)-5-carboxy-2-oxohept-3-enedioate (RHEA:18813)
Comments:
- Part of the homoprotocatechuate degradation pathway in Escherichia coli C.
Cofactors recorded on its proteins: Mg(2+) (3)
Pathways recorded on its proteins:
- Aromatic compound metabolism; 4-hydroxyphenylacetate degradation; pyruvate and succinate semialdehyde from 4-hydroxyphenylacetate (7)

Swiss-Prot proteins (4 in 2 organisms):
- Escherichia coli: hpaG (Q46978), hpcD (Q05354), hpcE (P37352)
- Salmonella dublin: hpaG (Q9RPU5)
